2-hydroxy-1-naphthylaldehyde isonicotinoyl hydrazone
Homo sapiens, Comparative Toxicogenomics Database, MeSH C120275

2-hydroxy-1-naphthylaldehyde isonicotinoyl hydrazone results in decreased expression of protein:
- CCNA2, CCNB1, CCND1, CCND2, CCND3, CDK2 (PMID 11468187)
- CDKN1A (PMID 12807743)

2-hydroxy-1-naphthylaldehyde isonicotinoyl hydrazone results in increased activity of protein:
- ACO1, IREB2 (PMID 10397746)

2-hydroxy-1-naphthylaldehyde isonicotinoyl hydrazone results in increased expression of protein:
- CCNE1 (PMID 11468187)
- TFRC (PMID 12807743)

2-hydroxy-1-naphthylaldehyde isonicotinoyl hydrazone results in increased expression of mRNA:
- CDKN1A, GADD45A (PMID 10397746)

2-hydroxy-1-naphthylaldehyde isonicotinoyl hydrazone results in decreased phosphorylation of protein:
- POLR2A (PMID 17631934)
- RB1 (PMID 11468187)

2-hydroxy-1-naphthylaldehyde isonicotinoyl hydrazone results in decreased activity of protein:
- CDK2 (PMID 17631934)

Interactions in context:
- 2-hydroxy-1-naphthylaldehyde isonicotinoyl hydrazone inhibits the reaction [CDK9 protein binds to CCNT1 protein] (PMID 17631934)
- 2-hydroxy-1-naphthylaldehyde isonicotinoyl hydrazone inhibits the reaction [Cisplatin results in increased expression of and affects the localization of CDKN1A protein] (PMID 12807743)
- 2-hydroxy-1-naphthylaldehyde isonicotinoyl hydrazone inhibits the reaction [Dactinomycin results in increased expression of and affects the localization of CDKN1A protein] (PMID 12807743)
- ferric ammonium citrate inhibits the reaction [2-hydroxy-1-naphthylaldehyde isonicotinoyl hydrazone results in decreased expression of CDKN1A protein] (PMID 12807743)
- 2-hydroxy-1-naphthylaldehyde isonicotinoyl hydrazone results in increased expression of and affects the localization of and results in increased activity of TP53 protein (PMID 12869419)
- 2-hydroxy-1-naphthylaldehyde isonicotinoyl hydrazone results in increased expression of and affects the localization of TP53 protein (PMID 12807743)

Effects on cell and tissue processes:
- 2-hydroxy-1-naphthylaldehyde isonicotinoyl hydrazone inhibits the reaction [erastin results in increased cell death], in Fibroblasts, Cell Line, Tumor (PMID 18355723)
- 2-hydroxy-1-naphthylaldehyde isonicotinoyl hydrazone inhibits the reaction [RSL3 compound results in increased cell death], in Fibroblasts, Cell Line, Tumor (PMID 18355723)
- 2-hydroxy-1-naphthylaldehyde isonicotinoyl hydrazone inhibits the reaction [erastin results in decreased cell growth], in Fibroblasts, Cell Line, Tumor (PMID 18355723)
- 2-hydroxy-1-naphthylaldehyde isonicotinoyl hydrazone inhibits the reaction [RSL3 compound results in decreased cell growth], in Fibroblasts, Cell Line, Tumor (PMID 18355723)
- 2-hydroxy-1-naphthylaldehyde isonicotinoyl hydrazone results in decreased copper ion transport, in Brain, Cell Line, Tumor (PMID 21750178)
- 2-hydroxy-1-naphthylaldehyde isonicotinoyl hydrazone results in decreased copper ion transport, in MCF-7 Cells (PMID 21750178)
- 2-hydroxy-1-naphthylaldehyde isonicotinoyl hydrazone results in decreased copper ion transport, in Human Umbilical Vein Endothelial Cells (PMID 21750178)
- 2-hydroxy-1-naphthylaldehyde isonicotinoyl hydrazone results in increased iron ion export across plasma membrane, in Brain, Cell Line, Tumor (PMID 21750178)
- 2-hydroxy-1-naphthylaldehyde isonicotinoyl hydrazone results in increased iron ion export across plasma membrane, in MCF-7 Cells (PMID 21750178)
- 2-hydroxy-1-naphthylaldehyde isonicotinoyl hydrazone results in increased iron ion export across plasma membrane, in Human Umbilical Vein Endothelial Cells (PMID 21750178)
- 2-hydroxy-1-naphthylaldehyde isonicotinoyl hydrazone affects regulation of iron ion transmembrane transport, in Cell Line, Tumor (PMID 10397746)
- [2-hydroxy-1-naphthylaldehyde isonicotinoyl hydrazone affects regulation of iron ion transmembrane transport] which affects the abundance of Iron, in Cell Line, Tumor (PMID 10397746)
